# chondroitin AC lyase
EC 4.2.2.5
Class: Lyases > Carbon-oxygen lyases > Acting on polysaccharides
Systematic name: chondroitin AC lyase
Also called: chondroitinase (ambiguous); chondroitin sulfate lyase; chondroitin AC eliminase; chondroitinase AC; ChnAC

Reaction:
- Eliminative degradation of polysaccharides containing 1,4-beta-D-hexosaminyl and 1,3-beta-D-glucuronosyl linkages to disaccharides containing 4-deoxy-beta-D-gluc-4-enuronosyl groups

Reactions in KEGG:
- Chondroitin 4-sulfate <=> n 4-Deoxy-beta-D-gluc-4-enuronosyl-(1,3)-N-acetyl-D-galactosamine 4-sulfate (R10870)
- Chondroitin 6-sulfate <=> n 4-Deoxy-beta-D-gluc-4-enuronosyl-(1,3)-N-acetyl-D-galactosamine 6-sulfate (R10872)

Comment:
- Acts on chondroitin 4-sulfate and chondroitin 6-sulfate, but less well on hyaluronate. In general, chondroitin sulfate (CS) and dermatan sulfate (DS) chains comprise a linkage region, a chain cap and a repeat region. The repeat region of CS is a repeating disaccharide of glucuronic acid (GlcA) and N-acetylgalactosamine (GalNAc) [-4)GlcA(beta1-3)GalNAc(beta1-]n, which may be O-sulfated on the C-4 and/or C-6 of GalNAc and C-2 of GlcA. GlcA residues of CS may be epimerized to iduronic acid (IdoA) forming the repeating disaccharide [-4)IdoA(alpha1-3)GalNAc(beta1-]n of DS. Both the concentrations and locations of sulfate-ester substituents vary with glucosaminoglycan source [4].

Orthologs:
- chondroitin AC lyase (cslA, K19049)

History:
- EC 4.2.2.5 created 1972 (EC 4.2.99.6 created 1965, part incorporated 1976)

References:
- NAKADA HI and WOLFE JB. Studies on the enzyme chondroitinase: product structure and ion effects. Arch Biochem Biophys 94:244-51 (1961) PMID:13727579
- Pojasek K et al. Recombinant expression, purification, and kinetic characterization of chondroitinase AC and chondroitinase B from Flavobacterium heparinum. Biochem Biophys Res Commun 286:343-51 (2001) PMID:11500043
- Fethiere J et al. Crystallization and preliminary analysis of chondroitinase AC from Flavobacterium heparinum. Acta Crystallogr D Biol Crystallogr 54 ( Pt 2):279-80 (1998) PMID:9761894
- Huckerby TN et al. Characterization of oligosaccharides from the chondroitin/dermatan sulfates. 1H-NMR and 13C-NMR studies of reduced trisaccharides and hexasaccharides. FEBS J 272:6276-86 (2005) PMID:16336265
